Curated chemical-gene interactions, Comparative Toxicogenomics Database
Organism: Drosophila melanogaster

The compound results in increased expression of mRNA:
- BobA, Brd, E(spl)m3-HLH, E(spl)mgamma-HLH (PMID 18367466)

Compound: Iodoacetamide (MeSH D007460)
